Automatic matches of the figure's words to Homo sapiens gene names (unchecked): EGFR, ERBB2, ERBB3, ERBB4, MAP2K4, MAP3K1, MAPK1, MAPK3, MAPK11, MAPK12, MAPK13, MAPK14, MAPK8, MAPK9, MAPK10, EPHB2, AKT1, AKT2, AKT3, JUN, AR

Caption: A synopsis of the crosstalk between AR and the ErbB cascade. This figure provides a brief outline of the interplay of AR and ErbB cascade in promoting PC survival. Growth factor signals augment AR survival signals and enhance AR transactivation through the MAPK/ERK, MEKK/JNKK/c-Jun, and the PI3K/Akt pathways. This enhancement is shown in vitro to occur both in the presence and absence of ligand. Apoptotic responses initiated by stress signals acting through MEKK/JNKK/JNK and the AR can be subverted by activation of the PI3K/Akt pathway downstream of growth factors, thereby allowing PC cell survival.
Paper: Androgen-Independent Prostate Cancer: Potential Role of Androgen and ErbB Receptor Signal Transduction Crosstalk. Soha Salama El Sheikh, et al. Neoplasia. 2003 Mar;5(2):99-109. PMC1502396, F2
Pathway figure: Synopsis of the crosstalk between AR and the ErbB cascade
